FabR regulon
Alteromonadales bacterium TW-7, RegPrecise 3

Biological process: Fatty acid biosynthesis
Effector: Unsaturated acyl-ACP; Unsaturated acyl-CoA
Regulator family: TetR
Regulator locus tag: ATW7_16882
Regulog: FabR - Alteromonadales
Regulator type: Transcription factor
Regulation mode: repressor
Size: 10 genes in 8 operons
Method: comparative genomics reconstruction; positions are relative to the first gene's start codon

Regulated operons:
Operon OLE1
  Site: AGCTTACAGTTGTACGCT at -31 (score 6.2)
  OLE1 (ATW7_16877): Fatty acid desaturase (EC 1.14.19.1)
Operon fabR
  Site: AGCGTACAACTGTAAGCT at -113 (score 6.2)
  fabR (ATW7_16882): Unsaturated fatty acid biosythesis repressor FabR, TetR family
Operon fabA
  Site: AGCGTACAAGTGTACGCT at -54 (score 6.4)
  fabA (ATW7_12758): 3-hydroxydecanoyl-[acyl-carrier-protein] dehydratase (EC 4.2.1.60)
Operon plsC-rraB
  Site: AGCGTACAGTTGTTCGCT at -109 (score 6.1)
  plsC (ATW7_11946): 1-acyl-sn-glycerol-3-phosphate acyltransferase (EC 2.3.1.51)
  rraB (ATW7_11941): Ribonuclease E inhibitor RraB
Operon desC-desB
  Sites: AGCGTACACTTGTGCGCT at -127 (score 5.9); AGCGTACACTTGTAGGCT at -101 (score 5.9)
  desC (ATW7_07904): Flavodoxin reductases (ferredoxin-NADPH reductases) family 1
  desB (ATW7_07899): Acyl-CoA delta-9-desaturase, DesB
Operon hyIII
  Site: AGCGTACACTTGTACACT at -48 (score 5.8)
  hyIII (ATW7_00075): COG1272: Predicted membrane protein hemolysin III homolog
Operon fabB
  Site: AGAGTACAAGTGTACGCT at -93 (score 5.8)
  fabB (ATW7_05551): 3-oxoacyl-[acyl-carrier-protein] synthase, KASI (EC 2.3.1.41)
Operon fadE
  Site: AGCGTACAGGTGTAAGCC at -155 (score 6.1)
  fadE (ATW7_02937): Acyl-CoA dehydrogenase, short-chain specific (EC 1.3.99.2)
